Pebp1 Rnor
GO-CAM causal activity model. Organism: Rattus norvegicus.
Gene products: Grk2, Pebp1, Raf1

Activities:
1. protein kinase inhibitor activity, enabled by Pebp1 [direct assay: PMID 14654844]
   input: Grk2 [PMID 14654844]

2. protein kinase inhibitor activity, enabled by Pebp1 [direct assay, mutant phenotype: PMID 10757792, PMID 18294816]
   input: Raf1 [PMID 10757792, PMID 18294816]